Organism: Glaesserella parasuis serovar 5 (strain SH0165) (Haemophilus parasuis)

Sub-pathway: D-glycero-alpha-D-manno-heptose 7-phosphate and D-glycero-beta-D-manno-heptose 7-phosphate from sedoheptulose 7-phosphate
Step 1 of 1: Phosphoheptose isomerase, gene gmhA (HAPS_0137), UniProt B8F3D3, EC 5.3.1.28
  2 D-sedoheptulose 7-phosphate = D-glycero-alpha-D-manno-heptose 7-phosphate + D-glycero-beta-D-manno-heptose 7-phosphate [RHEA:27489]
  Cofactors: Zn(2+)
  Location: Cytoplasm
  Function: Catalyzes the isomerization of sedoheptulose 7-phosphate in D-glycero-D-manno-heptose 7-phosphate.
  Evidence for the pathway: by sequence model

Pathway: D-glycero-D-manno-heptose 7-phosphate biosynthesis (carbohydrate biosynthesis) in Glaesserella parasuis serovar 5 (strain SH0165) (Haemophilus parasuis).
